MNXR175628: HGAD

Reaction: glyoxylate (MNXM69) + Peptidyl amide (MNXM740084) = peptidylamidoglycolate (MNXM728974)
Not balanced or not checked.
Compounds:
- glyoxylate (MNXM69; chebi:36655), C2HO3, charge -1, SMILES O=CC(=O)[O-]
- Peptidyl amide (MNXM740084; seedM:cpd12041)
- peptidylamidoglycolate (MNXM728974; seedM:cpd24458), C8H9N3O6*3, charge -1, SMILES [*][C@H](NC(=O)[C@H]([*])NC(=O)[C@H]([*])NC(=O)CO)C(=O)[O-]
EC numbers: 4.3.2.5 (peptidylamidoglycolate lyase)

The same reaction in each source database:
- ModelSEED rxn20515 (HGAD; PAL; PEPTIDYLAMIDOGLYCOLATE-LYASE-RXN.c; PGL; alpha-hydroxyglycine amidating dealkylase; peptidyl-alpha-hydroxyglycine alpha-amidating lyase; peptidylamidoglycolate lyase; peptidylamidoglycolate peptidyl-amide-lyase (glyoxylate-forming); peptidylamidoglycolate peptidylamide-lyase): peptidylamidoglycolate = Glyoxalate + H+ + Peptidyl amide
